# MYO3A
Organism: Homo sapiens
Identifier: Q8NEV4
Protein name: Myosin-IIIa

Regulation collected from pathway and interaction resources:
- MYO3A (Myosin-IIIa) inhibits MYO3A [PhosphoSite, SIGNOR, iPTMnet; PMID 24214986, 25402663]
- Phosphorylation at Thr178 by MYO3A [PhosphoSite]
- Phosphorylation at Thr184 by MYO3A [PhosphoSite, RLIMS-P; PMID 24214986, 25402663]
- Phosphorylation at Thr188 by MYO3A [PhosphoSite]
- Phosphorylation at Thr908 by MYO3A [PhosphoSite, SIGNOR; PMID 24214986]
- Phosphorylation at Thr919 by MYO3A [PhosphoSite, SIGNOR; PMID 24214986]
- Binding partners, no direction known: CAD [SPIKE; PMID 12927282]; ESPN [SPIKE; PMID 19287378]; MPDZ [SPIKE; PMID 18973575]

Intercellular roles and location: intracellular, receptor